ARHGAP29: pathway-derived functional interactions
Reactome functional interaction network. Organism: Homo sapiens.

- ARHGAP29 acts on [catalysis] RHOA.